Prevotella along with NR supplements improving the signaling pathway of BCAA metabolism in MASLDNAD precursor supplements can affect fatty acid oxidation and lipid synthesis as well as the TCA cycle and insulin sensitivity
NAD metabolic therapy in metabolic dysfunction-associated steatotic liver disease: Possible roles of gut microbiota. Xinyi Lu, et al. iScience. 2024 Mar 15;27(3). PMC10884928, F3

Prevotella along with NR supplements improving the signaling pathway of BCAA metabolism in MASLDNAD precursor supplements can affect fatty acid oxidation and lipid synthesis as well as the TCA cycle and insulin sensitivity. Simultaneously, Prevotella may mediate the improvement of BCAA metabolism and corresponding signaling pathways after NR supplementation, playing a synergistic role with NR supplementation in improving BCAA metabolism in MASLD. (Created with BioRender.com)

Candidate Homo sapiens genes, from OCR of the figure and alias matching: BCKDK, NAMPT, AKT2, SIRT1, UCP3, UCP2, FAS
